Reaction: Pelargonidin 3-O-(6-caffeoyl-beta-D-glucoside) + UDP-glucose <=> Pelargonidin 3-O-(6-caffeoyl-beta-D-glucoside) 5-O-beta-D-glucoside + UDP
KEGG reaction R07875

Equation:
Pelargonidin 3-O-(6-caffeoyl-beta-D-glucoside) + UDP-glucose <=> Pelargonidin 3-O-(6-caffeoyl-beta-D-glucoside) 5-O-beta-D-glucoside + UDP

Compounds:
UDP (C00015, C9H14N2O12P2)
UDP-glucose (C00029, C15H24N2O17P2)
Pelargonidin 3-O-(6-caffeoyl-beta-D-glucoside) 5-O-beta-D-glucoside (C12640, C36H37O18)
Pelargonidin 3-O-(6-caffeoyl-beta-D-glucoside) (C16297, C30H27O13)

Substrate-product pairs:
UDP / UDP-glucose (RC00005)
Pelargonidin 3-O-(6-caffeoyl-beta-D-glucoside) 5-O-beta-D-glucoside / Pelargonidin 3-O-(6-caffeoyl-beta-D-glucoside) (RC00171)

Pathways:
Anthocyanin biosynthesis (map00942)
Biosynthesis of secondary metabolites (map01110)

Enzymes:
(EC 2.4.1.-)
